D-Talitol (cpd23591) in ModelSEED biochemistry

formula C6H14O6, charge 0, mass 182.0; SMILES OC[C@@H](O)[C@H](O)[C@H](O)[C@H](O)CO; InChIKey FBPFZTCFMRRESA-KAZBKCHUSA-N

Synonyms: (2R,3R,4S,5R)-hexane-1,2,3,4,5,6-hexol; (2R,3S,4R,5R)-hexane-1,2,3,4,5,6-hexol; Altritol; D-altritol; Talitol

MetaCyc CPD-12811; ChEBI 134311

Consumed in:
- NAD + D-Talitol <=> NADH + H+ + D-Psicose (rxn22172, EC 1.1.1.15)
- NAD + D-Talitol <=> NADH + H+ + D-Tagatose (rxn44466, EC 1.1.1.407)